Organism: Synechococcus sp. (strain ATCC 27144 / PCC 6301 / SAUG 1402/1) (Anacystis nidulans)

Sub-pathway: glycine from L-serine
Step 1 of 1: Serine hydroxymethyltransferase, gene glyA (syc1231_d), UniProt Q5N2P9, EC 2.1.2.1
  (6R)-5,10-methylene-5,6,7,8-tetrahydrofolate + glycine + H2O = (6S)-5,6,7,8-tetrahydrofolate + L-serine [RHEA:15481]
  Cofactors: pyridoxal 5'-phosphate
  Location: Cytoplasm
  Function: Catalyzes the reversible interconversion of serine and glycine with tetrahydrofolate (THF) serving as the one-carbon carrier. This reaction serves as the major source of one-carbon groups required for the biosynthesis of purines, thymidylate, methionine, and other important biomolecules. Also exhibits THF-independent aldolase activity toward beta-hydroxyamino acids, producing glycine and aldehydes, via a retro-aldol mechanism.
  Evidence for the pathway: by sequence model

Pathway: glycine biosynthesis (amino-acid biosynthesis) in Synechococcus sp. (strain ATCC 27144 / PCC 6301 / SAUG 1402/1) (Anacystis nidulans).
